Erythrosine
Mus musculus, Comparative Toxicogenomics Database, MeSH D004923

Erythrosine results in increased expression of protein:
- Fosl1, Jun, Orm1, Phex, Vegfa (PMID 20025956)

Effects on cell and tissue processes:
- Erythrosine results in increased DNA catabolic process, endonucleolytic, in Stomach (PMID 12160896)
- Erythrosine results in increased DNA catabolic process, endonucleolytic, in Colon (PMID 12160896)
- Erythrosine results in increased DNA catabolic process, endonucleolytic, in Urinary Bladder (PMID 12160896)
- Erythrosine results in increased DNA catabolic process, endonucleolytic, in Lung (PMID 12160896)
